# Smad3-Hdac-Runx2 complex

Organism: Rattus norvegicus
Source: CORUM
Purification: anti tag coimmunoprecipitation
Reference: PMID 15990875

Activated SMAD3 recruits HDAC5 to Runx2 and stabilizes the HDAC/Runx2 complex. TGF-beta inhibits osteoblast differentiation through inhibition of the function of Runx2 by Smad3.

Subunits (4):
- Hdac4 (histone deacetylase 4): Histone deacetylase 4
- Hdac5 (histone deacetylase 5): Hdac5 protein
- Runx2 (RUNX family transcription factor 2): Runt-related transcription factor 2
- Smad3 (SMAD family member 3): Mothers against decapentaplegic homolog 3

Functions: DNA topological change; negative regulation of transcription, DNA-templated; protein deacetylation; DNA binding; transforming growth factor beta receptor signaling pathway; chromosome organization; osteoblast differentiation; nucleus
